A drug

Properties:
  Formula: OCl. Na
  Exact mass: 73.9535
  Mol weight: 74.44

Efficacy:
  Disinfectant

The drug described above: Sodium hypochlorite (JAN/USP)
KEGG drug D01711
Also called: Texant (TN)

Classification:
  Anatomical Therapeutic Chemical (ATC) classification > D DERMATOLOGICALS > D08 ANTISEPTICS AND DISINFECTANTS > D08A ANTISEPTICS AND DISINFECTANTS > D08AX Other antiseptics and disinfectants > D08AX07 Sodium hypochlorite
  Therapeutic category of drugs in Japan > 2  Agents affecting individual organs > 26  Epidermides > 261  Antimicrobial agents > 2611  Chlorates
  Therapeutic category of drugs in Japan > 2  Agents affecting individual organs > 27  Dental preparations > 273  Analgesics and sedatives > 2730  Analgesics and sedatives
  Classification of Japanese OTC drugs > Agents for sanitation > 81 Disinfectants
  Risk category of Japanese OTC drugs > Second-class OTC drugs > Inorganic and organic chemicals > Sodium hypochlorite

Comment:
  Therapeutic category: 2611 2730
  ATC code: D08AX07
  Product: D01711<JP>

Cross-references:
  CAS: 7681-52-9
  PubChem: 7848774
  LigandBox: D01711
  NIKKAJI: J44.036A
